RHEA:19677: 9-cis-epoxycarotenoid dioxygenase

Enzyme classification: EC 1.13.11.51, 9-cis-epoxycarotenoid dioxygenase
Equation: 9'-cis-neoxanthin + O2 = (3S,5R,6R)-3,5-dihydroxy-6,7-didehydro-5,6-dihydro-12'-apo-beta-caroten-12'-al + 2-cis,4-trans-xanthoxin
Participants:
- 9'-cis-neoxanthin: CHEBI:35306; formula C40H56O4, charge 0; SMILES CC(=C/C=C/C(C)=C/C=C/C=C(C)/C=C/C=C(\C)C=C=C1C(C)(C)C[C@H](O)C[C@@]1(C)O)/C=C/[C@@]12O[C@]1(C)C[C@@H](O)CC2(C)C
- O2 [dioxygen]: CHEBI:15379; formula O2, charge 0; SMILES O=O
- (3S,5R,6R)-3,5-dihydroxy-6,7-didehydro-5,6-dihydro-12'-apo-beta-caroten-12'-al [(3S,5R,6R)-3,5-dihydroxy-6,7-didehydro-5,6-dihydro-12'-apo-β-caroten-12'-al]: CHEBI:34596; formula C25H34O3, charge 0; SMILES C/C(C=O)=C\C=C\C=C(C)\C=C\C=C(/C)C=C=C1C(C)(C)C[C@H](O)C[C@@]1(C)O
- 2-cis,4-trans-xanthoxin: CHEBI:32304; formula C15H22O3, charge 0; SMILES CC(=C/C=O)/C=C/[C@@]12O[C@]1(C)C[C@@H](O)CC2(C)C
Reaction SMILES (left to right): [H]C(=C=C1C(C)(C)C[C@H](O)C[C@@]1(C)O)/C(C)=C/C=C/C(C)=C/C=C/C=C(C)/C=C/C=C(C)\C=C\[C@@]12O[C@]1(C)C[C@@H](O)CC2(C)C.O=O>>[H]C(=C=C1C(C)(C)C[C@H](O)C[C@@]1(C)O)/C(C)=C/C=C/C(C)=C/C=C/C=C(\C)C=O.CC(=C/C=O)/C=C/[C@@]12O[C@]1(C)C[C@@H](O)CC2(C)C
Status: approved, chemically balanced.
Cross-references: MetaCyc RXN-698; KEGG R06952
Specific form of: a 9-cis-epoxycarotenoid + O2 = a 12'-apo-carotenal + 2-cis,4-trans-xanthoxin (RHEA:23328)

Enzymes curated in Swiss-Prot (15 proteins, 6 organisms):
- Arabidopsis thaliana (Mouse-ear cress): NCED2, 9-cis-epoxycarotenoid dioxygenase NCED2, chloroplastic (O49505); NCED5, Probable 9-cis-epoxycarotenoid dioxygenase NCED5, chloroplastic (Q9C6Z1); NCED6, 9-cis-epoxycarotenoid dioxygenase NCED6, chloroplastic (Q9LRM7); NCED3, 9-cis-epoxycarotenoid dioxygenase NCED3, chloroplastic (Q9LRR7; experimental; PMID:11532178, PMID:15466233); NCED9, 9-cis-epoxycarotenoid dioxygenase NCED9, chloroplastic (Q9M9F5)
- Zea mays (Maize): VP14, 9-cis-epoxycarotenoid dioxygenase 1, chloroplastic (O24592; experimental; PMID:12495810, PMID:20884803)
- Oncidium hybrid cultivar (Orchid): NCED, 9-cis-epoxycarotenoid dioxygenase, chloroplastic (C3VEQ3)
- Oryza sativa subsp. japonica (Rice): NCED5, 9-cis-epoxycarotenoid dioxygenase NCED5, chloroplastic (Q5MBR3; by similarity); NCED3, 9-cis-epoxycarotenoid dioxygenase NCED3, chloroplastic (Q5MBR5; by similarity); NCED2, 9-cis-epoxycarotenoid dioxygenase NCED2, chloroplastic (Q5MBR6; by similarity); NCED4, 9-cis-epoxycarotenoid dioxygenase NCED4, chloroplastic (Q69NX5; by similarity); NCED1, 9-cis-epoxycarotenoid dioxygenase NCED1, chloroplastic (Q6YVJ0; by similarity)
- Phaseolus vulgaris (Kidney bean) (French bean): NCED1, 9-cis-epoxycarotenoid dioxygenase NCED1, chloroplastic (Q9M6E8)
- Solanum lycopersicum (Tomato) (Lycopersicon esculentum): NCED2, 9-cis-epoxycarotenoid dioxygenase NCED2, chloroplastic (K4CJJ1; by similarity); NCED1, 9-cis-epoxycarotenoid dioxygenase NCED1, chloroplastic (O24023; by similarity)

Literature: PMID:10929129, PMID:9342392, PMID:10611388, PMID:11532178, PMID:9188535
